BANP (BTG3 associated nuclear protein)
Signalling relations curated in SPIKE. Organism: Homo sapiens.

- Interacts with: TRAF2 (IP) [PMID 16189514, 16713569]